Reaction: ADP-alpha-D-glucose = ADP + Glycogen
Not balanced or not checked.
Compounds:
- ADP-alpha-D-glucose (MNXM1105977; chebi:57498), C16H23N5O15P2, charge -2, SMILES NC1=NC=NC2=C1N=CN2[C@@H]1O[C@H](COP(=O)([O-])OP(=O)([O-])O[C@H]2O[C@H](CO)[C@@H](O)[C@H](O)[C@H]2O)[C@@H](O)[C@H]1O
- ADP (MNXM40333; chebi:456216), C10H12N5O10P2, charge -3, SMILES NC1=NC=NC2=C1N=CN2[C@@H]1O[C@H](COP(=O)([O-])OP(=O)([O-])[O-])[C@@H](O)[C@H]1O
- Glycogen (MNXM738130; biggM:glycogen), C24H42O21, charge 0, SMILES OCC1OC(OC2C(CO)OC(OC3C(CO)OC(OC4C(CO)OC(O)C(O)C4O)C(O)C3O)C(O)C2O)C(O)C(O)C1O

The same reaction in each source database:
- BiGG: ADP C10H12N5O10P2 + Glycogen C6H10O5 + H+ = ADPglucose C16H23N5O15P2

Names: Glycogen synthase (ADPGlc); starch synthase
EC numbers: 2.4.1.21 (starch synthase)
Source identifiers: BiGG GLCS1
MetaNetX MNXR145046
